Pathway figure: MBD2 in innate immune cells
Paper: The role of MBD2 in immune cell development, function, and autoimmune diseases. Yunfei Zhang, et al. Cell Death Discov. 2025;11(NA). PMC12177077, F3
Candidate Homo sapiens genes, from OCR of the figure and alias matching: TRAF6, MBD2, DPEP2, AKT1, AKT2, AKT3, PIK3CA, PIK3CB, PIK3CD, PIK3CG, PIK3R3, PIK3R4, PIK3R5, PIK3R6, PIK3R1, PIK3R2

Caption: In innate immune cells, MBD2 modulates dendritic cell function by regulating TRAF6 expression and influences macrophage differentiation through GS02 expression and activation of the PI3K signaling pathway. The figure was created on the Biorender (https://www.biorender.com/)
